Fas/CD95 Signaling Pathway in Damage-Associated Molecular Pattern (DAMP)-Sensing Receptors
Fas/CD95 Signaling Pathway in Damage-Associated Molecular Pattern (DAMP)-Sensing Receptors. Gael Galli, et al. Cells. 2022 May;11(9):1438. PMC9105874, F2

Representation of ion channels involved in the inflammasome activation. Different plasma membrane or endoplasmic reticulum ion channels have been involved in ion fluxes (black arrows) responsible for the signal 2 activating the inflammasome.

Automatic matches of the figure's words to Homo sapiens gene names (unchecked): TRPV2, TRPM2, LRRC8A, GSDMD, IL1B, IL18, PLCG1
